An enzyme

[Reaction]
Cleavage of Arg!Ser bond in complement component C3 alpha-chain to yield C3a and C3b, and Arg! bond in complement component C5 alpha-chain to yield C5a and C5b

The enzyme described above: alternative-complement-pathway C3/C5 convertase
EC 3.4.21.47
Class: Hydrolases > Acting on peptide bonds (peptidases) > Serine endopeptidases
Also called: complement component C3/C5 convertase (alternative); proenzyme factor B; properdin factor B; C3 proactivator; glycine-rich beta-glycoprotein; heat-labile factor; C3 convertase; C3b,Bb,CVF,Bb,C5 convertase; (C3b)n,Bb; complement C 3(C 5) convertase (amplification); alternative complement pathway C3(C5) convertase; C5 convertase; CVF,Bb; (CVF)-dependent glycine-rich-beta-glucoprotein; cobra venom factor-dependent C3 convertase

[Comment]
A bimolecular complex of complement fragment Bb with either C3b or cobra venom factor; Bb contains the active site. Bb is formed by cleavage of proenzyme factor B by factor D. Cleavage of complement component C5 requires additional C3b which binds C5 and renders it susceptible to cleavage by C3b,Bb complex. C3b,Bb is stabilized in plasma by factor P. Complement factor B is in peptidase family S1 (trypsin family)

[Orthologs]
complement factor B (CFB, K01335): human CFB

[History]
EC 3.4.21.47 created 1981

[References]
Kerr MA. Human factor B. Methods Enzymol 80 Pt C:102-12 (1981) PMID:7043188
Morley BJ and Campbell RD. Internal homologies of the Ba fragment from human complement component Factor B, a class III MHC antigen. EMBO J 3:153-7 (1984) PMID:6323161
Muller-Eberhard HJ. Molecular organization and function of the complement system. Annu Rev Biochem 57:321-47 (1988) PMID:3052276
